MNXR170626: reaction in the MetaNetX namespace

Reaction: N(4)-(alpha-D-Man-(1->2)-alpha-D-Man-(1->2)-alpha-D-Man-(1->3)-[alpha-D-Man-(1->3)-[alpha-D-Man-(1->2)-alpha-D-Man-(1->6)]-alpha-D-Man-(1->6)]-beta-D-Man-(1->4)-beta-D-GlcNAc-(1->4)-beta-D-GlcNAc)-L-asparaginyl-[protein] (N-glucan mannose isomer 8A1,2,3B1,3) (MNXM1090861) + H2O (WATER) = N(4)-(alpha-D-Man-(1->2)-alpha-D-Man-(1->3)-[alpha-D-Man-(1->3)-[alpha-D-Man-(1->6)]-alpha-D-Man-(1->2)-alpha-D-Man-(1->6)]-beta-D-Man-(1->4)-beta-D-GlcNAc-(1->4)-beta-D-GlcNAc)-L-asparaginyl-[protein] (N-glucan mannose isomer 7A1,2,3B1) (MNXM1090863) + beta-D-mannose (MNXM731842)
Not balanced or not checked.
Compounds:
- N(4)-(alpha-D-Man-(1->2)-alpha-D-Man-(1->2)-alpha-D-Man-(1->3)-[alpha-D-Man-(1->3)-[alpha-D-Man-(1->2)-alpha-D-Man-(1->6)]-alpha-D-Man-(1->6)]-beta-D-Man-(1->4)-beta-D-GlcNAc-(1->4)-beta-D-GlcNAc)-L-asparaginyl-[protein] (N-glucan mannose isomer 8A1,2,3B1,3) (MNXM1090861; rheaG:14358)
- H2O (WATER; mnx:WATER), H2O, charge 0, SMILES [H]O[H]
- N(4)-(alpha-D-Man-(1->2)-alpha-D-Man-(1->3)-[alpha-D-Man-(1->3)-[alpha-D-Man-(1->6)]-alpha-D-Man-(1->2)-alpha-D-Man-(1->6)]-beta-D-Man-(1->4)-beta-D-GlcNAc-(1->4)-beta-D-GlcNAc)-L-asparaginyl-[protein] (N-glucan mannose isomer 7A1,2,3B1) (MNXM1090863; rheaG:14362)
- beta-D-mannose (MNXM731842; chebi:28563), C6H12O6, charge 0, SMILES OC[C@H]1O[C@@H](O)[C@@H](O)[C@@H](O)[C@@H]1O

The same reaction in each source database:
- Rhea 56032: N(4)-(alpha-D-Man-(1->2)-alpha-D-Man-(1->2)-alpha-D-Man-(1->3)-[alpha-D-Man-(1->3)-[alpha-D-Man-(1->2)-alpha-D-Man-(1->6)]-alpha-D-Man-(1->6)]-beta-D-Man-(1->4)-beta-D-GlcNAc-(1->4)-beta-D-GlcNAc)-L-asparaginyl-[protein] (N-glucan mannose isomer 8A1,2,3B1,3) + H2O = N(4)-(alpha-D-Man-(1->2)-alpha-D-Man-(1->3)-[alpha-D-Man-(1->3)-[alpha-D-Man-(1->6)]-alpha-D-Man-(1->2)-alpha-D-Man-(1->6)]-beta-D-Man-(1->4)-beta-D-GlcNAc-(1->4)-beta-D-GlcNAc)-L-asparaginyl-[protein] (N-glucan mannose isomer 7A1,2,3B1) + beta-D-mannose
